Type: complex
Organism: Homo sapiens

Targets:
[this complex] up-regulates Chaperone-mediated protein folding (phenotype) (indirect). PMID 29844425
[this complex] stabilizes PPFIA2 by binding. PMID 29844425

Regulator: R2SP co-chaperone
Identifier: SIGNOR-C517
Members: SPAG1, PIH1D2, RUVBL2, RUVBL1